An enzyme

[Reaction]
  a ceramide 1-phosphate + H2O = a ceramide + phosphate

[Reactions in KEGG]
  Ceramide 1-phosphate + H2O <=> N-Acylsphingosine + Orthophosphate (R06522)

[Substrates]
  ceramide 1-phosphate; H2O

[Products]
  ceramide; phosphate

[Pathways]
  Sphingolipid metabolism (ec00600)

The enzyme described above: ceramide-1-phosphate phosphatase
EC 3.1.3.115
Class: Hydrolases > Acting on ester bonds > Phosphoric-monoester hydrolases
Systematic name: ceramide-1-phosphate phosphohydrolase
Also called: C1PP; C1P phosphatase

[Comment]
  Ceramide 1-phosphate, produced by EC 2.7.1.138, ceramide kinase, is dephosphorylated in mammalian tissue. EC 3.1.3.113, phospholipid phosphatase, has been shown to catalyse this activity in vitro.

[Orthologs]
  phospholipid phosphatase (PLPP1_2_3, K01080): human PLPP1, PLPP2, PLPP3

[History]
  EC 3.1.3.115 created 2026

[References]
  Shinghal R et al. Ceramide 1-phosphate phosphatase activity in brain. J Neurochem 61:2279-85 (1993) PMID:8245978
  Boudker O and Futerman AH. Detection and characterization of ceramide-1-phosphate phosphatase activity in rat liver plasma membrane. J Biol Chem 268:22150-5 (1993) PMID:8408075
  Waggoner DW et al. Phosphatidate phosphohydrolase catalyzes the hydrolysis of ceramide 1-phosphate, lysophosphatidate, and sphingosine 1-phosphate. J Biol Chem 271:16506-9 (1996) PMID:8663293
  Roberts R et al. Human type 2 phosphatidic acid phosphohydrolases. Substrate specificity of the type 2a, 2b, and 2c enzymes and cell surface activity of the 2a isoform. J Biol Chem 273:22059-67 (1998) PMID:9705349
  Brindley DN et al. Analysis of ceramide 1-phosphate and sphingosine-1-phosphate phosphatase activities. Methods Enzymol 311:233-44 (2000) PMID:10563330
